A compound

## Properties
- Formula: C6H10O5
- Exact mass: 162.0528
- Mol weight: 162.14

## Reactions
- 2-Oxoadipate + NADH + H+ <=> this compound + NAD+ (R01932, EC 1.1.1.172)

## Classification
- Lipids > FA  Fatty acyls > FA01 Fatty Acids and Conjugates > FA0117 Dicarboxylic acids

The compound described above: 2-Hydroxyadipate
KEGG compound C02360
Also called: 2-Hydroxyadipic acid; 2-Hydroxyhexanedioic acid

## Cross-references
- PubChem: 5406
- LIPIDMAPS: LMFA01170049
- NIKKAJI: J428.482H
